A mathematical model (Mus musculus)

Compartments: compartment (size 1)

Species
- IkBa_NFkb: symbol species_1; initial 5; UniProt P25799 Nfkb1; GO:0033256; UniProt Q9WTK5 Nfkb2; UniProt Q9Z1E3 Nfkbia
- NFkBc: symbol species_2; initial 0; UniProt Q9WTK5 Nfkb2; UniProt P25799 Nfkb1; GO:0033256
- TNFR1: symbol species_3; initial 1; UniProt P25118 Tnfrsf1a
- TRADD: symbol species_4; initial 0; UniProt Q3U0V2 Tradd
- cIAP: symbol species_5; initial 0
- TRAF6: symbol species_6; initial 0; UniProt P70196 Traf6
- TRAF5: symbol species_7; initial 0; UniProt P70191 Traf5
- RIP1: symbol species_8; initial 0; UniProt Q60855 Ripk1
- TRAF2: symbol species_9; initial 0; UniProt P39429 Traf2
- TAK1: symbol species_10; initial 0; UniProt Q62073 Map3k7
- LUBAC: symbol species_11; initial 0; UniProt Q91WA6 Sharpin; UniProt Q9WUB0 Rbck1; UniProt Q924T7 Rnf31
- SHARPIN: symbol species_12; initial 0; UniProt Q91WA6 Sharpin
- MKKpp: symbol species_15; initial 0; UniProt O09110 Map2k3; UniProt P70236 Map2k6
- MAPKpp: symbol species_18; initial 0; UniProt P47811 Mapk14
- IKK: symbol species_19; initial 0; GO:0008385
- NFkBn: symbol species_20; initial 0; UniProt Q9WTK5 Nfkb2; UniProt P25799 Nfkb1; GO:0033256
- MAPKn: symbol species_21; initial 0; UniProt P47811 Mapk14
- AP1: symbol species_24; initial 0; InterPro IPR000837
- MAPK: symbol species_13; initial 46; UniProt P47811 Mapk14
- MAPKp: symbol species_14; initial 0; UniProt P47811 Mapk14
- MKK: symbol species_16; initial 52; UniProt P70236 Map2k6; UniProt O09110 Map2k3
- MKKp: symbol species_17; initial 0; UniProt O09110 Map2k3; UniProt P70236 Map2k6
- TAKTAB: symbol species_22; initial 0; UniProt Q8CF89 Tab1; UniProt Q62073 Map3k7
- TAB: symbol species_23; initial 1; UniProt Q8CF89 Tab1
- IKK_IkBa_NFkb: symbol species_52; initial 0; UniProt P25799 Nfkb1; GO:0008385; GO:0033256; UniProt Q9WTK5 Nfkb2; UniProt Q9Z1E3 Nfkbia
- IKB: symbol species_53; initial 0; UniProt Q9Z1E3 Nfkbia

Reactions
1. TNFR1 -> TRADD: TNFR1 => TRADD
   rate = compartment_1 * k1 * species_3
   with k1 = 0.005
2. TRADD -> cIAP1/2: TRADD => cIAP
   rate = compartment_1 * k1 * species_4
   with k1 = 0.02
3. TRADD -> TRAF6: TRADD => TRAF6
   rate = compartment_1 * k1 * species_4
   with k1 = 0.02
4. cIAP1/2 -> TRAF5: cIAP => TRAF5
   rate = compartment_1 * k1 * species_5
   with k1 = 0.008
5. TRAF2 -> RIP1: TRAF2 => RIP1
   rate = compartment_1 * k1 * species_9
   with k1 = 0.001
6. TRAF5 -> RIP1: TRAF5 => RIP1
   rate = compartment_1 * k1 * species_7
   with k1 = 0.001
7. TRAF6 -> RIP1: TRAF6 => RIP1
   rate = compartment_1 * k1 * species_6
   with k1 = 0.0001
8. TRAF6 -> TAK1: TRAF6 => TAK1
   rate = compartment_1 * k1 * species_6
   with k1 = 0.00013
9. RIP1 -> LUBAC: RIP1 => LUBAC
   rate = compartment_1 * k1 * species_8
   with k1 = 0.007
10. LUBAC -> TAK1: LUBAC => TAK1
   rate = compartment_1 * k1 * species_11
   with k1 = 0.1
11. RIP1 -> SHARPIN: RIP1 => SHARPIN
   rate = compartment_1 * k1 * species_8
   with k1 = 0.007
12. SHARPIN -> IKK: SHARPIN => IKK
   rate = compartment_1 * k1 * species_12
   with k1 = 0.01
13. TAK1 -> IKK: TAK1 => IKK
   rate = compartment_1 * k1 * species_10
   with k1 = 0.1
14. TAK1 +TAB -> TAK/TAB: TAB + TAK1 => TAKTAB
   rate = compartment_1 * k1 * species_23 * species_10
   with k1 = 0.01
15. IKK + IkBa/NFKb -> IKK/IkBa/NFKb: IKK + IkBa_NFkb => IKK_IkBa_NFkb
   rate = compartment_1 * k1 * species_19 * species_1
   with k1 = 0.0021
16. NFKBc -> NFKBn: NFkBc => NFkBn
   rate = compartment_1 * k1 * species_2
   with k1 = 0.015
17. MAPKpp -> MAPKn: MAPKpp => MAPKn
   rate = compartment_1 * k1 * species_18
   with k1 = 0.082
18. MAPKn -> AP1: MAPKn => AP1
   rate = compartment_1 * k1 * species_21
   with k1 = 0.01
19. cIAP1/2 -> TRAF2: cIAP => TRAF2
   rate = compartment_1 * k1 * species_5
   with k1 = 0.01
20. MAPK -> MAPKp: MAPK => MAPKp
   modifier: MKKpp (raises the rate)
   rate = compartment_1 * function_6(K, k, species_13, species_15)
   with K = 0.39, k = 0.061
21. MAPKp -> MAPK: MAPKp => MAPK
   rate = compartment_1 * Henri_Michaelis_Menten__irreversible__1_1(Km, V, species_14)
   with Km = 0.00052, V = 9.7e-05
22. MAPKp -> MAPKpp: MAPKp => MAPKpp
   modifier: MKKpp (raises the rate)
   rate = compartment_1 * function_8(K, k, species_14, species_15)
   with K = 9.9e-07, k = 0.25
23. MAPKpp -> MAPKp: MAPKpp => MAPKp
   rate = compartment_1 * Henri_Michaelis_Menten__irreversible__1_2(Km, V, species_18)
   with Km = 0.44, V = 2.6e-06
24. MKK -> MKKp: MKK => MKKp
   modifier: TAKTAB (raises the rate)
   rate = compartment_1 * function_9(K, k, species_16, species_22)
   with K = 0.059, k = 0.027
25. MKKp -> MKK: MKKp => MKK
   rate = compartment_1 * Henri_Michaelis_Menten__irreversible__1_3(Km, V, species_17)
   with Km = 0.029, V = 0.00057
26. MKKp -> MKKpp: MKKp => MKKpp
   modifier: TAKTAB (raises the rate)
   rate = compartment_1 * function_10(K, k, species_17, species_22)
   with K = 1.9e-07, k = 0.026
27. MKKpp -> MKKp: MKKpp => MKKp
   rate = compartment_1 * Henri_Michaelis_Menten__irreversible__1_4(Km, V, species_15)
   with Km = 0.09, V = 0.00038
28. IKK/IkBa/NFKb -> IKK + IkBa/NFKb: IKK_IkBa_NFkb => IKK + IkBa_NFkb
   rate = compartment_1 * k1 * species_52
   with k1 = 8.9e-07
29. IKK/IkBa/NFKb -> NFKBc + IKB: IKK_IkBa_NFkb => NFkBc + IKB + IKK
   rate = compartment_1 * k1 * species_52
   with k1 = 2
30. IkB degrad: IKB => (nothing)
   rate = compartment_1 * k1 * species_53
   with k1 = 0.017
31. TAK/TAB degrad: TAKTAB => (nothing)
   rate = compartment_1 * k1 * species_22
   with k1 = 0.071
32. IKK degrad: IKK => (nothing)
   rate = compartment_1 * k1 * species_19
   with k1 = 0.0046

Functions
- function_9(K, k, species_16, species_22) = k * species_16 * species_22 / (K + species_16)
- Henri_Michaelis_Menten__irreversible__1_3(Km, V, species_17) = V * species_17 / (Km + species_17)
- function_6(K, k, species_13, species_15) = k * species_13 * species_15 / (K + species_13)
- function_10(K, k, species_17, species_22) = k * species_17 * species_22 / (K + species_17)
- Henri_Michaelis_Menten__irreversible__1_1(Km, V, species_14) = V * species_14 / (Km + species_14)
- Henri_Michaelis_Menten__irreversible__1_2(Km, V, species_18) = V * species_18 / (Km + species_18)
- Henri_Michaelis_Menten__irreversible__1_4(Km, V, species_15) = V * species_15 / (Km + species_15)
- function_8(K, k, species_14, species_15) = k * species_14 * species_15 / (K + species_14)

Parameters
parameter_1 (FB) = 0.002; parameter_2 (KO) = 0

This is Hayashi2013 - Extended TNF-induced Signaling with Gene Expression Dynamics (Model B) (BioModels MODEL2502170002).

Organism: Mus musculus
Publication: PMID 24199619
Annotated as: KEGG nt06516, EFO:0004040

Hayashi2013 - Extended TNF-induced Signaling with Gene Expression Dynamics (Model B)
Tumor necrosis factor (TNF) plays a crucial role in inflammation and is associated with diseases such as rheumatoid arthritis and cancer. While TNF signaling pathways are well studied, targeted regulation of proinflammatory responses remains a challenge. In this study, Hayashi et al., (2013) developed a computational model to simulate TNF-induced activation of MAP kinase (p38), NF-κB, and proinflammatory gene expression in murine fibroblast cells. The model parameters were optimized to fit experimental data, ensuring accurate representation of TNF signaling dynamics. The simulations using in silico knockouts identified receptor-interacting protein 1 (RIP1) as a key regulator of TNF-driven proinflammatory responses. Experimental validation using Necrostatin-1, a RIP1 inhibitor, confirmed these predictions and demonstrated its potential as a therapeutic target for regulating proinflammatory mediators in TNF-driven diseases.
This model is described in the article:
Hayashi K, Piras V, Tabata S, Tomita M, Selvarajoo K. A systems biology approach to suppress TNF-induced proinflammatory gene expressions. Cell Commun Signal. 2013 Nov 7;11:84. doi: 10.1186/1478-811X-11-84. PMID: 24199619; PMCID: PMC3832246.
Abstract:
Background: Tumor necrosis factor (TNF) is a widely studied cytokine (ligand) that induces proinflammatory signaling and regulates myriad cellular processes. In major illnesses, such as rheumatoid arthritis and certain cancers, the expression of TNF is elevated. Despite much progress in the field, the targeted regulation of TNF response for therapeutic benefits remains suboptimal. Here, to effectively regulate the proinflammatory response induced by TNF, a systems biology approach was adopted.
Results: We developed a computational model to investigate the temporal activations of MAP kinase (p38), nuclear factor (NF)-κB, and the kinetics of 3 groups of genes, defined by early, intermediate and late phases, in murine embryonic fibroblast (MEF) and 3T3 cells. To identify a crucial target that suppresses, and not abolishes, proinflammatory genes, the model was tested in several in silico knock out (KO) conditions. Among the candidate molecules tested, in silico RIP1 KO effectively regulated all groups of proinflammatory genes (early, middle and late). To validate this result, we experimentally inhibited TNF signaling in MEF and 3T3 cells with RIP1 inhibitor, Necrostatin-1 (Nec-1), and investigated 10 genes (Il6, Nfkbia, Jun, Tnfaip3, Ccl7, Vcam1, Cxcl10, Mmp3, Mmp13, Enpp2) belonging to the 3 major groups of upregulated genes. As predicted by the model, all measured genes were significantly impaired.
Conclusions: Our results demonstrate that Nec-1 modulates TNF-induced proinflammatory response, and may potentially be used as a therapeutic target for inflammatory diseases such as rheumatoid arthritis and osteoarthritis.
Figure S3, obtained from the simulation of TNFR1 Model B, is highlighted here.
This model was curated during the Hackathon hosted by BioMed X GmbH in 2024.